Type: antibody, approved drug

Targets:
- cytotoxic T-lymphocyte-associated protein 4 (CD152) [CTLA4] (antibody, binding, selective; pKd 8.1; human; PMID 33276076)
- cytotoxic T-lymphocyte-associated protein 4 (CD152) [CTLA4] (antibody, binding, selective; pKd 9.0; human)

Ligand: ipilimumab